Organism: Paracidovorax citrulli (strain AAC00-1) (Acidovorax citrulli)

Sub-pathway: pyridoxal 5'-phosphate from pyridoxamine 5'-phosphate
Step 1 of 1: Pyridoxine/pyridoxamine 5'-phosphate oxidase, gene pdxH (Aave_2803), UniProt A1TQY3, EC 1.4.3.5
  pyridoxamine 5'-phosphate + O2 + H2O = pyridoxal 5'-phosphate + H2O2 + NH4(+) [RHEA:15817]
  pyridoxine 5'-phosphate + O2 = pyridoxal 5'-phosphate + H2O2 [RHEA:15149]
  Cofactors: FMN
  Evidence for the pathway: by sequence model

Sub-pathway: pyridoxal 5'-phosphate from pyridoxine 5'-phosphate
Step 1 of 1: Pyridoxine/pyridoxamine 5'-phosphate oxidase, gene pdxH (Aave_2803), UniProt A1TQY3, EC 1.4.3.5
  pyridoxamine 5'-phosphate + O2 + H2O = pyridoxal 5'-phosphate + H2O2 + NH4(+) [RHEA:15817]
  pyridoxine 5'-phosphate + O2 = pyridoxal 5'-phosphate + H2O2 [RHEA:15149]
  Cofactors: FMN
  Evidence for the pathway: by sequence model

Pathway: pyridoxal 5'-phosphate salvage (cofactor metabolism) in Paracidovorax citrulli (strain AAC00-1) (Acidovorax citrulli).
